Organism: Helicobacter hepaticus (strain ATCC 51449 / 3B1)

Sub-pathway: 1-deoxy-D-xylulose 5-phosphate from D-glyceraldehyde 3-phosphate and pyruvate
Step 1 of 1: 1-deoxy-D-xylulose-5-phosphate synthase, gene dxs (HH_0608), UniProt Q7VIJ7, EC 2.2.1.7
  D-glyceraldehyde 3-phosphate + pyruvate + H(+) = 1-deoxy-D-xylulose 5-phosphate + CO2 [RHEA:12605]
  Cofactors: Mg(2+), thiamine diphosphate
  Function: Catalyzes the acyloin condensation reaction between C atoms 2 and 3 of pyruvate and glyceraldehyde 3-phosphate to yield 1-deoxy-D-xylulose-5-phosphate (DXP).
  Evidence for the pathway: by sequence model

Pathway: 1-deoxy-D-xylulose 5-phosphate biosynthesis (metabolic intermediate biosynthesis) in Helicobacter hepaticus (strain ATCC 51449 / 3B1).
